SynGO synapse annotation of Rpl36a
GO-CAM causal activity model. Organism: Mus musculus.
Rationale: 18/5/2018 Pim rule: NAS_CPLX_1 rationale: Ribosomes are present in the axonal compartment (Fig.1, RL22 used as marker protein using the RiboTag mouse line; electron and fluorescence microscopy) and protein translation is shown to occur in this compartment (PMID:27321671). RL36A is a generally accepted constituent of the ribosome. No functions of RL36A are known independent from the ribosomal complex. Inference to term "translation (GO:0006412)" occurs_in "presynapse (GO:0098793)" is trivial. C_ref CC: SynGO ID #1681 ("presynaptic ribosome") P_inf CC: SynGO ID #3171 P_inf CC additional: - Distler et al.(2014), PMID:25211037, Table S1, prep:synapse - Biesemann et al.(2014), PMID:24413018, TableS1, prep:synapse Complex membership: RL36A protein is a fixed member of the 60S ribosomal subunit complex. - Shown in crystal structure (PMID:28138070, see Fig.1, name: el42) - GO annotations to "structural constituent of ribosome (GO:0003735)" (ISO and IEA). Experimental description: "In-depth protein profiling of the postsynaptic density from mouse hippocampus using data-independent acquisition proteomics."
Gene products: Rpl36a

Annotated activities:
1. activity of Rpl36a [author statement without traceable support: PMID 25211037]
   part of: translation at presynapse [PMID 25211037]